Reaction: 15-oxoprostaglandin E1 (MNXM1104200) + H(+) (MNXM1) + NADPH (MNXM738702) = NADP(+) (MNXM5) + 13,14-dihydro-15-oxo-prostaglandin E1 (MNXM9690)
Mass and charge balanced.

The same reaction in each source database:
- KEGG: 11alpha-Hydroxy-9,15-dioxoprostanoate + NADP+ <=> (13E)-11alpha-Hydroxy-9,15-dioxoprost-13-enoate + NADPH + H+
- MetaCyc: 15-dehydro-13,14-dihydro-prostaglandin E1 + NADP+ <= 15-dehydro-prostaglandin E1 + NADPH + H+
- Rhea: 13,14-dihydro-15-oxo-prostaglandin E1 + NADP(+) = 15-oxoprostaglandin E1 + NADPH + H(+)
- SABIO-RK: H+ + NADPH + 15-Keto-prostaglandin E1 = NADP+ + 13,14-Dihydro-15-keto-prostaglandin E1

Names: 11alpha-hydroxy-9,15-dioxoprostanoate:NADP+ Delta13-oxidoreductase; 15-oxoprostaglandin 13-reductase
EC numbers: 1.3.1.48 (15-oxoprostaglandin 13-reductase)
Source identifiers: KEGG R13042, MetaCyc RXN-23456, Rhea 50584, SABIO-RK 10983
MetaNetX MNXR129130
